Relations of Homo sapiens LINC00336 in Comparative Toxicogenomics Database, through Pathway Commons

LINC00336 is affected by benzo[a]pyrene [PMID 27901495]; cadmium atom [PMID 24376830]; valproic acid [PMID 29154799].